Doxycycline (INN)
KEGG drug D07876
Also called: Doxychel (TN)

Properties
* Formula: C22H24N2O8
* Exact mass: 444.1533
* Mol weight: 444.43

Efficacy
* Antibiotic, Protein biosynthesis inhibitor

Targets
* 30S ribosomal subunit

Pathways of the targets
* Ribosome (ko03010)

Class
* Antibacterial
* DG01197  Tetracycline antibiotic

Classification
* Anatomical Therapeutic Chemical (ATC) classification > A ALIMENTARY TRACT AND METABOLISM > A01 STOMATOLOGICAL PREPARATIONS > A01A STOMATOLOGICAL PREPARATIONS > A01AB Antiinfectives and antiseptics for local oral treatment > A01AB22 Doxycycline
* Anatomical Therapeutic Chemical (ATC) classification > J ANTIINFECTIVES FOR SYSTEMIC USE > J01 ANTIBACTERIALS FOR SYSTEMIC USE > J01A TETRACYCLINES > J01AA Tetracyclines > J01AA02 Doxycycline
* Drug groups > Antibacterial > DG01197  Tetracycline antibiotic > DG00008  Doxycycline
* Antimicrobials > Antibacterials > Protein biosynthesis inhibitor > Tetracycline

Comment
* Same as: C06973
* ATC code: A01AB22 J01AA02
* Chemical structure group: DG00008
* Product (DG00008): D00307<US> D02129<JP/US>

Cross-references
* CAS: 564-25-0
* PubChem: 96024572
* ChEBI: 50845
* PDB-CCD: DXT[PDBj]
* LigandBox: D07876
* NIKKAJI: J6.511K
